Pathway figure: Signaling-activated kinases regulate splicing factor activity
Paper: Phosphorylation-Mediated Regulation of Alternative Splicing in Cancer. Chiara Naro, et al. Int J Cell Biol. 2013;2013:151839. PMC3771450, F2

Caption: Signaling-activated kinases regulate splicing factor activity. Various extracellular cues, like growth factors or stress stimuli, activate different signal-transduction cascades impinging on protein kinases that in turn phosphorylate RBPs, thereby modulating their splicing activity. SAM68 splicing activity is inversely regulated by ERKs and nRTKs, which, respectively, activate and inhibit its splicing activity. The PI3 K-AKT pathway regulates the activity of several SR proteins both directly or by phosphorylating and modulating the activity and localization of CLKs and SRPKs. Stress signal-activated kinases, like JNK or p38, can both modulate splicing factor localization, like for hnRNPA1, or activity, like for SPF45 (see text for details).
